Metabolism and signaling of sugars and SLs
Decoding the sugar–strigolactone crosstalk: new frontier in plant growth and stress resilience. Yuhui Wang, et al. Hortic Res. 2026 Jan;13(1). PMC12881860, F1

Overview of the metabolism and signaling of sugars and SLs. A. Sugar metabolism and signaling in plants. Glucose is phosphorylated by hexokinase (HXK) in the cytoplasm to form glucose-6-phosphate (G6P), a key intermediate that feeds into both glycolysis/the tricarboxylic acid (TCA) cycle and the oxidative pentose phosphate pathway (OPPP). In addition to its enzymatic role, HXK also acts as a primary glucose sensor, linking sugar metabolism to signaling pathways. Sugar sensing is mediated by HXK and its associated downstream metabolic processes, including glycolysis, the TCA cycle, and the OPPP. Trehalose-6-phosphate (T6P) serves as a proxy for sucrose availability and plays a central role in aligning plant developmental processes with carbohydrate status. Two major energy-sensing kinases function downstream of sugar perception: Sucrose non-fermenting Related Kinase 1 (SnRK1), which is activated under energy-deficient conditions, and the Target of Rapamycin (TOR) kinase, which integrates energy and nutrient cues, particularly the carbon-to-nitrogen (C/N) ratio. SnRK1 and TOR kinase antagonistically regulate each other. Sugar perception can also occur at the plasma membrane independently of HXK, via the Regulator of G-protein Signaling 1 (RGS1), which detects extracellular (apoplastic) glucose. Blue arrows represent activation, red blunt-ended lines indicate repression, and dark dotted lines denote metabolic pathways. B. SLs metabolism and signaling. All-trans-β-carotene is converted into carlactone (CL) through a series of enzymatic steps involving the carotenoid isomerase DWARF27 (D27), and the carotenoid cleavage dioxygenases CCD7 (also known as MORE AXILLARY GROWTH3, MAX3) and CCD8 (MAX4). CL is subsequently oxidized to carlactonoic acid (CLA), a key intermediate in SL biosynthesis. The cytochrome P450 enzyme MORE AXILLARY GROWTH1 (MAX1) and the oxidoreductase LATERAL BRANCHING OXIDOREDUCTASE (LBO) further catalyze the production of canonical and non-canonical SLs. SLs are perceived by the receptor DWARF14 (D14), an α/β hydrolase. In the absence of SLs, transcriptional repressors SUPPRESSOR OF MAX2 1-LIKE 6, 7, and 8 (SMXL6, SMXL7, and SMXL8) interact with the co-repressors TOPLESS/TOPLESS-RELATED (TPL/TPR) to inhibit the expression of SL-responsive genes, including BRANCHED1 (BRC1), TEOSINTE BRANCHED1/CYCLOIDEA/PCF1 (TCP1), and PRODUCTION OF ANTHOCYANIN PIGMENT1 (PAP1). Upon SL perception, D14 forms a complex with the F-box protein MORE AXILLARY GROWTH2 (MAX2), also known as DWARF3 (D3) in rice. This SCF (SKP1-CULLIN-F-box) E3 ubiquitin ligase complex targets SMXL6/7/8 proteins for ubiquitination and degradation via the 26S proteasome. This degradation relieves transcriptional repression and enables the activation of SL-responsive gene expression. Blue arrows represent activation, red blunt-ended lines indicate repression, and dark dotted lines denote metabolic pathways

Possible Homo sapiens genes, matched automatically to the figure's text: TCP1
